Reaction: hexadecanoyl-CoA (MNXM1106160) [side 1] + H(+) (MNXM1) [side 2] + ADP (MNXM40333) [side 2] + phosphate (MNXM9) [side 2] = hexadecanoyl-CoA (MNXM1106160) [side 2] + ATP (MNXM3) [side 2] + H2O (WATER) [side 2]
Mass and charge balanced. Transport between compartments.

The same reaction in each source database:
- BiGG: ADP C10H12N5O10P2 [cytosol] + H+ [cytosol] + Phosphate [cytosol] + Palmitoyl-CoA (n-C16:0CoA) [peroxisome] = ATP C10H12N5O13P3 [cytosol] + H2O H2O [cytosol] + Palmitoyl-CoA (n-C16:0CoA) [cytosol]
- ModelSEED: H2O [inside] + ATP [inside] + Palmitoyl-CoA [inside] = ADP [inside] + Phosphate [inside] + H+ [inside] + Palmitoyl-CoA [outside]
- ModelSEED: H2O [inside] + ATP [inside] + Palmitoyl-CoA [inside] = ADP [inside] + Phosphate [inside] + H+ [outside] + Palmitoyl-CoA [outside]
- VMH: Water [cytosol] + ATP [cytosol] + Palmitoyl-CoA (n-C16:0CoA) [cytosol] => h [cytosol] + ADP [cytosol] + hydrogenphosphate [cytosol] + Palmitoyl-CoA (n-C16:0CoA) [peroxisome]

Names: Fatty acyl-CoA peroxisomal transport via ABC system (16:0); ATP phosphohydrolase (fatty-acyl-CoA-transporting); 3.6.3.47-RXN.cx.metaexp.PALMITYL-COA_PALMITYL-COA; fatty-acyl-CoA-transporting ATPase; 3.6.3.47-RXN.ce.soyexp.PALMITYL-COA_PALMITYL-COA; Fatty-acyl-CoA-transporting ATPase; 3.6.3.47-RXN.cx.brachyexp.PALMITYL-COA_PALMITYL-COA; 3.6.3.47-RXN.ce.cornexp.PALMITYL-COA_PALMITYL-COA
EC numbers: 3.6.3.47 (Transferred entry: 7.6.2.4)
Source identifiers: BiGG FA160COAabcp_1, ModelSEED rxn18904, ModelSEED rxn27599, ModelSEED rxn27611, ModelSEED rxn39022, VMH C16txc
MetaNetX MNXR190976
